dimethylargininase
Rhea reaction RHEA:17305

Enzyme classification: EC 3.5.3.18, dimethylargininase
Equation: N(omega),N(omega)-dimethyl-L-arginine + H2O = dimethylamine + L-citrulline
Left side:
- N(omega),N(omega)-dimethyl-L-arginine [Nω,Nω-dimethyl-L-argininium(1+)]: CHEBI:58326; formula C8H19N4O2, charge 1; SMILES CN(C)C(=[NH2+])NCCC[C@H]([NH3+])C(=O)[O-]
- H2O [water]: CHEBI:15377; formula H2O, charge 0; SMILES O
Right side:
- dimethylamine [dimethylaminium]: CHEBI:58040; formula C2H8N, charge 1; SMILES C[NH2+]C
- L-citrulline [L-citrulline zwitterion]: CHEBI:57743; formula C6H13N3O3, charge 0; SMILES NC(=O)NCCC[C@H]([NH3+])C(=O)[O-]
Reaction SMILES (left to right): CN(C)C(=[NH2+])NCCC[C@H]([NH3+])C(=O)[O-].[H]O[H]>>C[NH2+]C.NC(=O)NCCC[C@H]([NH3+])C(=O)[O-]
Status: approved, chemically balanced.
Gene Ontology function: GO:0016403 dimethylargininase activity
Cross-references: Reactome R-HSA-5693373.4; MetaCyc DIMETHYLARGININASE-RXN; KEGG R02513

Enzymes curated in Swiss-Prot (7 proteins, 7 organisms):
- Bos taurus (Bovine): DDAH1, N(G),N(G)-dimethylarginine dimethylaminohydrolase 1 (P56965; experimental; PMID:9537995)
- Homo sapiens (Human): DDAH1, N(G),N(G)-dimethylarginine dimethylaminohydrolase 1 (O94760; physiological direction left-to-right; experimental; PMID:18171027, PMID:19663506, PMID:21493890, PMID:37296100)
- Mus musculus (Mouse): Ddah1, N(G),N(G)-dimethylarginine dimethylaminohydrolase 1 (Q9CWS0; physiological direction left-to-right; experimental; PMID:17273169, PMID:21493890, PMID:37296100)
- Mycobacterium tuberculosis (strain ATCC 25618 / H37Rv): Rv2323c, N(G),N(G)-dimethylarginine dimethylaminohydrolase (P71889; experimental; PMID:10510241)
- Pseudomonas aeruginosa (strain ATCC 15692 / DSM 22644 / CIP 104116 / JCM 14847 / LMG 12228 / 1C / PRS 101 / PAO1): PA1195, N(G),N(G)-dimethylarginine dimethylaminohydrolase (Q9I4E3; experimental; PMID:10510241, PMID:11473257, PMID:16634643)
- Streptomyces coelicolor (strain ATCC BAA-471 / A3(2) / M145): ddaH, N(G),N(G)-dimethylarginine dimethylaminohydrolase (Q9X7M4; experimental; PMID:10510241)
- Rattus norvegicus (Rat): Ddah1, N(G),N(G)-dimethylarginine dimethylaminohydrolase 1 (O08557)

Literature: PMID:10493931, PMID:18171027, PMID:19663506, PMID:2722865, PMID:9537995
